TRMT61B: innate immunity interactions
Curated in InnateDB. Organism: Homo sapiens.

- Complex of 13 interactors (physical association). anti tag coimmunoprecipitation, epithelial cell, embryonic kidney cell line, PMID 21903422